tris(1,3-dichloro-2-propyl)phosphate
Daphnia magna, Comparative Toxicogenomics Database, MeSH C016805

Tris(1,3-dichloro-2-propyl)phosphate results in decreased expression of mRNA:
- AARS1, ACLY, ANPEP, AP1G1, ATP6V0C, CSNK1E, CYFIP1, DNAJC3, EFTUD2, EIF3D, ENPP1, EPRS1, FAH, FGFR3, GMPPA, HDAC6, HGS, HNRNPUL1, HSP90AB1, ITPR1, IVNS1ABP, LRP2, MAPKAPK2, MARS, NCBP1, NCKAP1, PDE6D, PSMC2, PSMD2, PSME4, RPL26, RPL30, RPL38, RPS8, SEPSECS, SMURF, TFAP2A, THOC2, VARS1, WWP1 (PMID 26422752)

Effects on cell and tissue processes:
- tris(1,3-dichloro-2-propyl)phosphate affects body morphogenesis, in Body Regions (PMID 26422752)
